TIA1: pathway-derived functional interactions
Reactome functional interaction network. Organism: Homo sapiens.

TIA1 is acted on by [expression control] EP300, HSF1.
TIA1 is functionally linked, without direction, to [activation, inhibition, same complex, shared input] GTF2F1, GTF2F2, NCBP1, NCBP2, POLR2A, POLR2B, POLR2C, POLR2D, POLR2E, POLR2F, POLR2G, POLR2H, POLR2I, POLR2J, POLR2K, POLR2L.
TIA1 is functionally linked, without direction, to [activation, inhibition] HNRNPA1, PTBP1.
TIA1 is functionally linked, without direction, to [same complex, shared input] ESRP1, ESRP2, HNRNPF, HNRNPH1, HNRNPM, RBFOX2.